LMO1 (SGD:S000003930)
GO-CAM causal activity model. Organism: Saccharomyces cerevisiae S288C.

Annotated activities:
- LMO1 has no recorded molecular function [no data found: GO_REF:0000015]
- LMO1 acts in intracellular signal transduction [mutant phenotype: PMID 25598154]
- LMO1 acts in autophagy of mitochondrion [mutant phenotype: PMID 25598154]
Other statements:
- LMO1 (located in cytoplasm) [high throughput direct assay: PMID 14562095]
- LMO1 (located in mitochondrion) [direct assay: PMID 25598154]
- LMO1 (located in plasma membrane) [direct assay: PMID 25598154]